Reaction: lupanine + 2 Ferricytochrome c + H2O = 17-hydroxylupanine + 2 H(+) + 2 Ferrocytochrome c
Mass and charge balanced.

The same reaction in each source database:
- KEGG: Lupanine + 2 Ferricytochrome c + H2O <=> 17-Hydroxylupanine + 2 Ferrocytochrome c + 2 H+

Names: lupanine:cytochrome c-oxidoreductase (17-hydroxylating); lupanine 17-hydroxylase (cytochrome c)
EC numbers: 1.17.2.2 (lupanine 17-hydroxylase (cytochrome c))
Source identifiers: KEGG R09938
MetaNetX MNXR139741
